ruxolitinib
Mus musculus, Comparative Toxicogenomics Database, MeSH C540383

Ruxolitinib results in decreased phosphorylation of protein:
- Stat5b (PMID 29200404)

Interactions in context:
- ruxolitinib inhibits the reaction [Carbon Tetrachloride results in increased expression of BAX protein] (PMID 24973641)
- ruxolitinib inhibits the reaction [Carbon Tetrachloride results in increased activity of GPT protein] (PMID 24973641)
- ruxolitinib inhibits the reaction [Carbon Tetrachloride results in increased secretion of IL10 protein] (PMID 24973641)
- ruxolitinib inhibits the reaction [Carbon Tetrachloride results in increased secretion of and results in decreased expression of IL17A protein] (PMID 24973641)
- ruxolitinib inhibits the reaction [Carbon Tetrachloride results in increased secretion of IL1B protein] (PMID 24973641)
- ruxolitinib inhibits the reaction [Carbon Tetrachloride results in increased activity of MPO protein] (PMID 24973641)
- ruxolitinib inhibits the reaction [Carbon Tetrachloride results in increased expression of and affects the localization of RELA protein] (PMID 24973641)
- ruxolitinib inhibits the reaction [Carbon Tetrachloride results in increased expression of and results in increased secretion of TNF protein] (PMID 24973641)

Effects on cell and tissue processes:
- ruxolitinib inhibits the reaction [Carbon Tetrachloride results in increased cell migration], in Macrophages (PMID 24973641)
- ruxolitinib inhibits the reaction [Carbon Tetrachloride results in decreased glutathione biosynthetic process], in Liver (PMID 24973641)
- ruxolitinib results in increased negative regulation of cell population proliferation, in T-Lymphocytes, Cells, Cultured (PMID 29200404)
- ruxolitinib inhibits the reaction [Carbon Tetrachloride results in increased nitric oxide biosynthetic process], in Liver (PMID 24973641)
